A KEGG ortholog group

## Pathways
ABC transporters (map02010)

## Functional classification
KEGG Orthology (KO) > Brite Hierarchies > Protein families: signaling and cellular processes > Transporters
Transporters > ABC transporters, prokaryotic type > ABC-2 type and other transporters > Acetoin utilization transporter

Name of this ortholog: acetoin utilization transport system ATP-binding protein
KEGG ortholog K16920
Symbol: ytrE

## Genes in model organisms
Bacillus subtilis subsp. subtilis 168: ytrE

## Cross-references
COG: COG1136
TC: 3.A.1.122

## References
Yoshida KI et al. An operon for a putative ATP-binding cassette transport system involved in acetoin utilization of Bacillus subtilis. J Bacteriol 182:5454-61 (2000) doi:10.1128/JB.182.19.5454-5461.2000
